MNXR159313: 2-lysophosphatidylcholine O-acyl transferase (16:0/18:3(9Z,12Z,15Z))

Reaction: 1-16:0-2-lysophosphatidylcholine (MNXM1091649) + (9Z,12Z,15Z)-octadecatrienoyl-CoA (MNXM1104785) = Phosphatidylcholine(16:0/18:3(9Z,12Z,15Z)) (MNXM1093723) + CoA (MNXM727276)
Not balanced or not checked.

The same reaction in each source database:
- BiGG LPCAT_PALM_ALNA_sn2_c (2-lysophosphatidylcholine O-acyl transferase (16:0/18:3(9Z,12Z,15Z))): Coenzyme A + Phosphatidylcholine(16:0/18:3(9Z,12Z,15Z)) = Alpha-Linolenoyl-CoA + 1-16:0-2-lysophosphatidylcholine
